Reactions of EC class 6.5.1 outside named pathways (BKMS-react)

1. 2 ATP = diadenosine 5',5''''-P1,P4-tetraphosphate + diphosphate
   enzyme: RNA ligase (ATP) (EC 6.5.1.3)
   note: natural substrates
   ids: MetaCyc RXN0-5208; BRENDA BR48933
2. ATP + [DNA ligase]-L-lysine = [DNA ligase]-N6-(5'-adenylyl)-L-lysine + diphosphate
   enzyme: DNA ligase (ATP) (EC 6.5.1.1); DNA ligase (ATP or NAD+) (EC 6.5.1.6); DNA ligase (ATP, ADP or GTP) (EC 6.5.1.7)
   note: natural substrates, nucleotide, protein
   ids: MetaCyc RXN-17917; BRENDA BR51750,BR51814
3. ADP + [DNA ligase]-L-lysine = 5'-adenosyl [DNA ligase]-Nepsilon-phosphono-L-lysine + phosphate
   enzyme: DNA ligase (ATP, ADP or GTP) (EC 6.5.1.7)
   note: natural substrates, nucleotide, protein
   ids: MetaCyc RXN-17924; BRENDA BR51817
4. GTP + [RNA 3'-phosphate cyclase]-L-histidine = 5'-guanosyl [RNA 3'-phosphate cyclase]-Ntau-phosphono-L-histidine + diphosphate
   enzyme: RNA 3'-terminal-phosphate cyclase (GTP) (EC 6.5.1.5)
   note: natural substrates, protein
   ids: MetaCyc RXN-17932; BRENDA BR51826
5. ATP + [RNA 3'-phosphate cyclase]-L-histidine = [RNA 3'-phosphate cyclase]-Ntau-(5'-adenylyl)-L-histidine + diphosphate
   enzyme: RNA 3'-terminal-phosphate cyclase (ATP) (EC 6.5.1.4)
   note: natural substrates, protein
   ids: MetaCyc RXN-17930; BRENDA BR51830
6. ATP + ADP = P1-(5'-adenosyl),P3-(5'-adenosyl)triphosphate + diphosphate
   enzyme: DNA ligase (ATP) (EC 6.5.1.1)
   note: natural substrates
   ids: MetaCyc RXN0-5209; BRENDA BS422875
7. GTP + RNA 3'-terminal-phosphate = GMP + diphosphate + RNA terminal-2',3'-cyclic-phosphate
   enzyme: RNA 3'-terminal-phosphate cyclase (ATP) (EC 6.5.1.4); RNA 3'-terminal-phosphate cyclase (GTP) (EC 6.5.1.5)
   note: natural substrates, nucleotide
   ids: MetaCyc RXN-14708; BRENDA BS821
8. ATP + (ribonucleotide)n + (ribonucleotide)m = AMP + diphosphate + (ribonucleotide)n+m
   enzyme: RNA ligase (ATP) (EC 6.5.1.3)
   note: natural substrates
   ids: KEGG R07640; BRENDA BS813
9. ATP + RNA 3'-terminal-phosphate <=> AMP + Diphosphate + RNA terminal-2',3'-cyclic-phosphate
   enzyme: RNA 3'-terminal-phosphate cyclase (ATP) (EC 6.5.1.4)
   note: natural substrates, nucleotide
   ids: KEGG R04274; MetaCyc RNA-3-PHOSPHATE-CYCLASE-RXN
10. ATP + DNA(n) + 5'-Phospho-DNA(m) <=> AMP + Diphosphate + DNA(n+m)
   enzyme: DNA ligase (ATP) (EC 6.5.1.1); DNA ligase (ATP or NAD+) (EC 6.5.1.6); DNA ligase (ATP, ADP or GTP) (EC 6.5.1.7)
   note: natural substrates, nucleotide
   ids: KEGG R00381
11. NAD+ + DNA(n) + 5'-Phospho-DNA(m) <=> AMP + Nicotinamide D-ribonucleotide + DNA(n+m)
   enzyme: DNA ligase (NAD+) (EC 6.5.1.2); DNA ligase (ATP or NAD+) (EC 6.5.1.6)
   note: natural substrates, nucleotide
   ids: KEGG R00382
12. ATP + RNA <=> AMP + Diphosphate + RNA(circular)
   enzyme: RNA ligase (ATP) (EC 6.5.1.3)
   note: natural substrates
   ids: KEGG R00436
13. ADP + DNA(n) + 5'-Phospho-DNA(m) <=> AMP + Orthophosphate + DNA(n+m)
   enzyme: DNA ligase (ATP, ADP or GTP) (EC 6.5.1.7)
   note: natural substrates, nucleotide
   ids: 
14. GTP + DNA(n) + 5'-Phospho-DNA(m) <=> GMP + Diphosphate + DNA(n+m)
   enzyme: DNA ligase (ATP, ADP or GTP) (EC 6.5.1.7)
   note: natural substrates, nucleotide
   ids: 
15. [DNA]-3'-hydroxyl + 5'-phospho-[DNA] + ATP = deoxyribonucleate + AMP + diphosphate
   enzyme: DNA ligase (ATP) (EC 6.5.1.1); DNA ligase (ATP or NAD+) (EC 6.5.1.6); DNA ligase (ATP, ADP or GTP) (EC 6.5.1.7)
   note: natural substrates, nucleotide
   ids: MetaCyc DNA-LIGASE-ATP-RXN
16. [DNA]-3'-hydroxyl + 5'-phospho-[DNA] + NAD+ = deoxyribonucleate + AMP + beta-nicotinamide D-ribonucleotide + H+
   enzyme: DNA ligase (NAD+) (EC 6.5.1.2); DNA ligase (ATP or NAD+) (EC 6.5.1.6)
   note: natural substrates, nucleotide
   ids: MetaCyc DNA-LIGASE-NAD+-RXN
17. [RNA]-3'-hydroxyl + 5'-phospho-ribonucleoside-[RNA] + ATP = ribonucleate + AMP + diphosphate
   enzyme: RNA ligase (ATP) (EC 6.5.1.3)
   note: natural substrates, nucleotide
   ids: MetaCyc RNA-LIGASE-ATP-RXN
18. 5'-half-tRNA molecule with a 2,3'-cyclic phosphate end + 3'-half-tRNA molecule with a 5'-OH end + ATP + H2O = 2'-phospho-[ligated tRNA] + AMP + H+ + ADP + diphosphate
   enzyme:  (EC 6.5.1.M3)
   note: natural substrates, nucleotide
   ids: MetaCyc RXN-12056
19. [DNA]-3'-hydroxyl + 5'-phospho-[DNA] + ADP = deoxyribonucleate + AMP + phosphate
   enzyme: DNA ligase (ATP, ADP or GTP) (EC 6.5.1.7)
   note: natural substrates, nucleotide
   ids: MetaCyc RXN-15712
20. [DNA]-3'-hydroxyl + 5'-phospho-[DNA] + GTP = deoxyribonucleate + GMP + diphosphate
   enzyme: DNA ligase (ATP, ADP or GTP) (EC 6.5.1.7)
   note: natural substrates, nucleotide
   ids: MetaCyc RXN-15713
21. [RNA]-3'-ribonucleoside-3'-phosphate + 5'-hydroxy-ribonucleotide-3'-[RNA] + GTP = ribonucleate + GMP + diphosphate
   enzyme: 3'-phosphate/5'-hydroxy nucleic acid ligase (EC 6.5.1.8)
   note: natural substrates, nucleotide
   ids: MetaCyc RXN-17905
22. [DNA]-nucleotide-3'-phosphate + 5'-hydroxy-nucleotide-[DNA] + GTP = deoxyribonucleate + GMP + diphosphate
   enzyme: 3'-phosphate/5'-hydroxy nucleic acid ligase (EC 6.5.1.8)
   note: natural substrates, nucleotide
   ids: MetaCyc RXN-17908
23. ATP + [DNA]-nucleotide-3'-phosphate + H+ = [DNA]-3'-(5'-diphosphoadenosine) + diphosphate
   enzyme:  (EC 6.5.1.M2)
   note: natural substrates, nucleotide
   ids: MetaCyc RXN-17938
24. 5'-half-tRNA molecule with a 2,3'-cyclic phosphate end + 3'-half-tRNA molecule with a 5'-OH end = ligated tRNA with a 2'-5' linkage
   enzyme:  (EC 6.5.1)
   note: natural substrates, nucleotide
   ids: MetaCyc RXN0-5062
25. [RNA]-3'-ribonucleoside-2,3'-cyclophosphate + 5'-hydroxy-ribonucleotide-3'-[RNA] + GTP + H2O = ribonucleate + GMP + diphosphate + H+
   enzyme: 3'-phosphate/5'-hydroxy nucleic acid ligase (EC 6.5.1.8)
   note: natural substrates, nucleotide
   ids: MetaCyc RXN0-6566
26. dATP + (deoxyribonucleotide)n + (deoxyribonucleotide)m = dAMP + diphosphate + (deoxyribonucleotide)m+n
   enzyme: DNA ligase (ATP) (EC 6.5.1.1)
   note: natural substrates, generic, nucleotide
   ids: BRENDA BS369200
27. 5'-guanosyl [RNA ligase]-Ntau-phosphono-L-histidine + (ribonucleotide)n-3'-phosphate = (ribonucleotide)n-3'-(5'-diphosphoguanosine) + [RNA ligase]-L-histidine
   enzyme: 3'-phosphate/5'-hydroxy nucleic acid ligase (EC 6.5.1.8)
   note: natural substrates, generic
   ids: BRENDA BR51910
28. [RNA ligase]-Ntau-(5'-guanosyl-phosphono)-L-histidine + (ribonucleotide)n-3'-phosphate = (ribonucleotide)n-3'-(5'-diphosphoguanosine) + [RNA ligase]-L-histidine
   enzyme: 3'-phosphate/5'-hydroxy nucleic acid ligase (EC 6.5.1.8)
   note: natural substrates, generic
   ids: BRENDA BR52635
29. (ribonucleotide)n-3'-(5'-diphosphoguanosine) + 5'-hydroxy-(ribonucleotide)m = (ribonucleotide)n+m + GMP
   enzyme: 3'-phosphate/5'-hydroxy nucleic acid ligase (EC 6.5.1.8)
   note: natural substrates, generic, nucleotide
   ids: BRENDA BR51911
30. (deoxyribonucleotide)n-3'-hydroxyl + 5'-(5'-diphosphoguanosine)-(deoxyribonucleotide)m = (deoxyribonucleotide)n+m + GMP
   enzyme: DNA ligase (ATP, ADP or GTP) (EC 6.5.1.7)
   note: natural substrates, generic, nucleotide
   ids: BRENDA BR51822
31. GTP + (deoxyribonucleotide)n-3'-hydroxyl + 5'-phospho-(deoxyribonucleotide)m = (deoxyribonucleotide)n+m + GMP + diphosphate
   enzyme: DNA ligase (ATP, ADP or GTP) (EC 6.5.1.7)
   note: natural substrates, generic, nucleotide
   ids: BRENDA BR51153
32. (ribonucleotide)n-3'-phosphate + 5'-hydroxy-(ribonucleotide)m + GTP = (ribonucleotide)n+m + GMP + diphosphate
   enzyme: 3'-phosphate/5'-hydroxy nucleic acid ligase (EC 6.5.1.8)
   note: natural substrates, generic, nucleotide
   ids: BRENDA BR51908
33. GTP + (deoxyribonucleotide)n + (deoxyribonucleotide)m = GMP + diphosphate + (deoxyribonucleotide)n+m
   enzyme: DNA ligase (ATP or NAD+) (EC 6.5.1.6); DNA ligase (ATP, ADP or GTP) (EC 6.5.1.7)
   note: natural substrates, generic, nucleotide
   ids: BRENDA BS412123
34. GTP + [DNA ligase]-L-lysine = 5'-guanosyl [DNA ligase]-Nepsilon-phosphono-L-lysine + diphosphate
   enzyme: DNA ligase (ATP, ADP or GTP) (EC 6.5.1.7)
   note: natural substrates, generic
   ids: BRENDA BR51820
35. (ribonucleotide)n-2',3'-cyclophosphate + 5'-hydroxy-(ribonucleotide)m + GTP + H2O = (ribonucleotide)n+m + GMP + diphosphate
   enzyme: 3'-phosphate/5'-hydroxy nucleic acid ligase (EC 6.5.1.8)
   note: natural substrates, generic, nucleotide
   ids: BRENDA BR51912
36. GTP + [RNA ligase]-L-histidine = 5'-guanosyl [RNA ligase]-Ntau-phosphono-L-histidine + diphosphate
   enzyme: 3'-phosphate/5'-hydroxy nucleic acid ligase (EC 6.5.1.8)
   note: natural substrates, generic
   ids: BRENDA BR51909
37. GTP + [RNA]-3'-(3'-phospho-ribonucleoside) = GMP + diphosphate + [RNA]-3'-(2',3'-cyclophospho)-ribonucleoside
   enzyme: RNA 3'-terminal-phosphate cyclase (GTP) (EC 6.5.1.5)
   note: natural substrates, generic
   ids: BRENDA BR50734
38. a 3'-half-tRNA molecule with a 5'-oH end + a 5'-half-tRNA molecule with a 2',3'-cyclic phosphate end = a mature tRNA molecule containing a 2'-5'-phosphodiester bond
   enzyme: 2'-5' RNA ligase (NTP-independent) (EC 6.5.1.B1); 2'-5' RNA ligase (GTP-activated) (EC 6.5.1.B3)
   note: natural substrates, generic, nucleotide
   ids: BRENDA BR50733
39. ATP + [RNA ligase]-L-lysine = [RNA ligase]-N6-(5'-adenylyl)-L-lysine + diphosphate
   enzyme: RNA ligase (ATP) (EC 6.5.1.3)
   note: natural substrates, generic
   ids: BRENDA BR51753
40. [DNA ligase]-N6-(5'-adenylyl)-L-lysine + 5'-phospho-(deoxyribonucleotide)m = 5'-(5'-diphosphoadenosine)-(deoxyribonucleotide)m + [DNA ligase]-L-lysine
   enzyme: DNA ligase (ATP) (EC 6.5.1.1); DNA ligase (NAD+) (EC 6.5.1.2)
   note: natural substrates, generic
   ids: BRENDA BR51751
41. 5'-adenosyl [DNA ligase]-Nepsilon-phosphono-L-lysine + 5'-phospho-(deoxyribonucleotide)m = 5'-(5'-diphosphoadenosine)-(deoxyribonucleotide)m + [DNA ligase]-L-lysine
   enzyme: DNA ligase (ATP or NAD+) (EC 6.5.1.6); DNA ligase (ATP, ADP or GTP) (EC 6.5.1.7)
   note: natural substrates, generic
   ids: BRENDA BR51815
42. [RNA ligase]-N6-(5'-adenylyl)-L-lysine + 5'-phospho-(ribonucleotide)m = 5'-(5'-diphosphoadenosine)-(ribonucleotide)m + [RNA ligase]-L-lysine
   enzyme: RNA ligase (ATP) (EC 6.5.1.3)
   note: natural substrates, generic
   ids: BRENDA BR51754
43. 5'-guanosyl [DNA ligase]-Nepsilon-phosphono-L-lysine + 5'-phospho-(deoxyribonucleotide)m = 5'-(5'-diphosphoguanosine)-(deoxyribonucleotide)m + [DNA ligase]-L-lysine
   enzyme: DNA ligase (ATP, ADP or GTP) (EC 6.5.1.7)
   note: natural substrates, generic
   ids: BRENDA BR51821
44. NAD+ + [DNA ligase]-L-lysine = [DNA ligase]-N6-(5'-adenylyl)-L-lysine + beta-nicotinamide D-nucleotide
   enzyme: DNA ligase (NAD+) (EC 6.5.1.2)
   note: natural substrates, generic
   ids: BRENDA BR51832
45. (ribonucleotide)n-2',3'-cyclophosphate + H2O = (ribonucleotide)n-3'-phosphate
   enzyme: 3'-phosphate/5'-hydroxy nucleic acid ligase (EC 6.5.1.8)
   note: natural substrates
   ids: BRENDA BR51913
46. NAD+ + [DNA ligase]-L-lysine = 5'-adenosyl [DNA ligase]-Nepsilon-phosphono-L-lysine + beta-nicotinamide D-nucleotide
   enzyme: DNA ligase (ATP or NAD+) (EC 6.5.1.6)
   note: natural substrates, generic
   ids: BRENDA BR51824
47. 5'-guanosyl [RNA 3'-phosphate cyclase]-Ntau-phosphono-L-histidine + [RNA]-3'-(3'-phospho-ribonucleoside) = [RNA 3'-phosphate cyclase]-L-histidine + [RNA]-3'-ribonucleoside-3'-(5'-diphosphoguanosine)
   enzyme: RNA 3'-terminal-phosphate cyclase (GTP) (EC 6.5.1.5)
   note: natural substrates, generic
   ids: BRENDA BR51827
48. [RNA 3'-phosphate cyclase]-Ntau-(5'-adenylyl)-L-histidine + [RNA]-3'-(3'-phospho-ribonucleoside) = [RNA 3'-phosphate cyclase]-L-histidine + [RNA]-3'-ribonucleoside-3'-(5'-diphosphoadenosine)
   enzyme: RNA 3'-terminal-phosphate cyclase (ATP) (EC 6.5.1.4)
   note: natural substrates, generic
   ids: BRENDA BR51831
49. [RNA]-3'-ribonucleoside-3'-(5'-diphosphoguanosine) = [RNA]-3'-(2',3'-cyclophospho)-ribonucleoside + GMP
   enzyme: RNA 3'-terminal-phosphate cyclase (GTP) (EC 6.5.1.5)
   note: natural substrates, generic
   ids: BRENDA BR51828
50. ADP + (deoxyribonucleotide)n-3'-hydroxyl + 5'-phospho-(deoxyribonucleotide)m = (deoxyribonucleotide)n+m + AMP + phosphate
   enzyme: DNA ligase (ATP, ADP or GTP) (EC 6.5.1.7)
   note: natural substrates, generic, nucleotide
   ids: BRENDA BR51152
51. ADP + (deoxyribonucleotide)n + (deoxyribonucleotide)m = AMP + phosphate + (deoxyribonucleotide)n+m
   enzyme: DNA ligase (ATP) (EC 6.5.1.1); DNA ligase (ATP or NAD+) (EC 6.5.1.6); DNA ligase (ATP, ADP or GTP) (EC 6.5.1.7)
   note: natural substrates, generic, nucleotide
   ids: BRENDA BS427341
52. ATP + (ribonucleotide)n-3'-hydroxyl + 5'-phospho-(ribonucleotide)m = (ribonucleotide)n+m + AMP + diphosphate
   enzyme: RNA ligase (ATP) (EC 6.5.1.3)
   note: natural substrates, generic, nucleotide
   ids: BRENDA BS444214
53. ATP + (deoxyribonucleotide)20 + (deoxyribonucleotide)20 = AMP + diphosphate + (deoxyribonucleotide)40
   enzyme: DNA ligase (ATP) (EC 6.5.1.1)
   note: natural substrates, nucleotide
   ids: BRENDA BS369201
54. ATP + (deoxyribonucleotide)n + (deoxyribonucleotide)m = AMP + diphosphate + (deoxyribonucleotide)m+n
   enzyme: DNA ligase (ATP) (EC 6.5.1.1)
   note: natural substrates, generic, nucleotide
   ids: BRENDA BS369199
55. ATP + (deoxyribonucleotide)n-3'-hydroxyl + 5'-phospho-(deoxyribonucleotide)m = (deoxyribonucleotide)n+m + AMP + diphosphate
   enzyme: DNA ligase (ATP) (EC 6.5.1.1); DNA ligase (ATP or NAD+) (EC 6.5.1.6); DNA ligase (ATP, ADP or GTP) (EC 6.5.1.7)
   note: natural substrates, generic, nucleotide
   ids: BRENDA BR158
56. ATP + (deoxyribonucleotide)n + (deoxyribonucleotide)m = AMP + diphosphate + (deoxyribonucleotide)n+m
   enzyme: DNA ligase (ATP) (EC 6.5.1.1); DNA ligase (NAD+) (EC 6.5.1.2); DNA ligase (ATP or NAD+) (EC 6.5.1.6); DNA ligase (ATP, ADP or GTP) (EC 6.5.1.7)
   note: natural substrates, generic, nucleotide
   ids: BRENDA BS804
57. ATP + [RNA]-3'-(3'-phospho-ribonucleoside) = AMP + diphosphate + [RNA]-3'-(2',3'-cyclophospho)-ribonucleoside
   enzyme: RNA 3'-terminal-phosphate cyclase (ATP) (EC 6.5.1.4)
   note: natural substrates, generic
   ids: BRENDA BR51829
58. (ribonucleotide)n-3'-hydroxyl + 5'-(5'-diphosphoadenosine)-(ribonucleotide)m = (ribonucleotide)n+m + AMP
   enzyme: RNA ligase (ATP) (EC 6.5.1.3)
   note: natural substrates, generic, nucleotide
   ids: BRENDA BR51755
59. NAD+ + (deoxyribonucleotide)n-3'-hydroxyl + 5'-phospho-(deoxyribonucleotide)m = (deoxyribonucleotide)n+m + AMP + beta-nicotinamide D-nucleotide
   enzyme: DNA ligase (NAD+) (EC 6.5.1.2)
   note: natural substrates, generic, nucleotide
   ids: BRENDA BS444375
60. ATP + (deoxyribonucleotide)n-3'-hydroxyl + 5'-phospho-(deoxyribonucleotide)m = (deoxyribonucleotide)n+m + AMP + beta-nicotinamide D-nucleotide
   enzyme: DNA ligase (NAD+) (EC 6.5.1.2); RNA ligase (ATP) (EC 6.5.1.3); DNA ligase (ATP or NAD+) (EC 6.5.1.6)
   note: natural substrates, generic, nucleotide
   ids: BRENDA BR159
61. (deoxyribonucleotide)n-3'-hydroxyl + 5'-(5'-diphosphoadenosine)-(deoxyribonucleotide)m = (deoxyribonucleotide)n+m + AMP
   enzyme: DNA ligase (ATP) (EC 6.5.1.1); DNA ligase (NAD+) (EC 6.5.1.2); DNA ligase (ATP or NAD+) (EC 6.5.1.6); DNA ligase (ATP, ADP or GTP) (EC 6.5.1.7)
   note: natural substrates, generic, nucleotide
   ids: BRENDA BR51752
62. NAD+ + (deoxyribonucleotide)n + (deoxyribonucleotide)m = AMP + beta-nicotinamide D-ribonucleotide + (deoxyribonucleotide)n+m
   enzyme: DNA ligase (NAD+) (EC 6.5.1.2); DNA ligase (ATP or NAD+) (EC 6.5.1.6)
   note: natural substrates, generic, nucleotide
   ids: BRENDA BS410916
63. NAD+ + deoxyribonucleotide = AMP + nicotinamide nucleotide + (deoxyribonucleotide)n+m
   enzyme: DNA ligase (NAD+) (EC 6.5.1.2)
   note: natural substrates, nucleotide
   ids: BRENDA BS427493
64. [RNA]-3'-ribonucleoside-3'-(5'-diphosphoadenosine) = [RNA]-3'-(2',3'-cyclophospho)-ribonucleoside + AMP
   enzyme: RNA 3'-terminal-phosphate cyclase (ATP) (EC 6.5.1.4)
   note: natural substrates, generic
   ids: BRENDA BR52640